A lipid-related gene of Rattus norvegicus (LIPID MAPS Proteome Database).

EC Number: 5.3.99.5
Summary: catalyzes the conversion of prostaglandin H2 into thromboxane A2; mRNA expression increases in a model of hydronephrotic kidney; may play a role in response to injury [RGD, Feb 2006]
Catalytic Activity: (5Z,13E)-(15S)-9-alpha,11-alpha-epidioxy-15- hydroxyprosta-5,13-dienoate = (5Z,13E)-(15S)-9-alpha,11-alpha- epoxy-15-hydroxythromboxa-5,13-dienoate.
Cofactor: Name=heme; Xref=ChEBI:CHEBI:30413;
Similarity: Belongs to the cytochrome P450 family
Subcellular Location: Endoplasmic reticulum membrane {ECO:0000250}; Multi-pass membrane protein .
Subunit: Monomer
KEGG pathways: Arachidonic acid metabolism; Metabolic pathways; Platelet activation
Reactome pathways: Arachidonic acid metabolism; Biological oxidations; Cytochrome P450 - arranged by substrate type; Eicosanoids; Metabolism; Metabolism of lipids and lipoproteins; Phase 1 - Functionalization of compounds; Synthesis of Prostaglandins (PG) and Thromboxanes (TX)
GO function: heme binding (IEA); iron ion binding (IEA); monooxygenase activity (IEA); oxidoreductase activity, acting on paired donors, with incorporation or reduction of molecular oxygen (IEA); thromboxane-A synthase activity (IEA)
GO process: cellular chloride ion homeostasis (IMP); positive regulation of vasoconstriction (IMP); prostaglandin biosynthetic process (IEA)
GO component: endoplasmic reticulum (IEA); integral component of membrane (IEA)
Domains: Cytochrome P450; Cytochrome P450, E-class, group I; Cytochrome P450, conserved site

Name of this entry: Tbxas1, thromboxane A synthase 1, platelet (Rattus norvegicus).